FKBP1C (Homo sapiens): relations recorded in Comparative Toxicogenomics Database
Gene-to-gene relations here were derived automatically, often by joining two papers through a shared chemical. They need not mean that one gene acts on the other.

FKBP1C has its expression controlled by TGFB1 [PMID 30165855].
FKBP1C is affected by 17beta-estradiol [PMID 30165855]; BKM120 [PMID 36139627]; chloropicrin [PMID 26352163, 28476498]; sotorasib [PMID 36139627]; trametinib [PMID 36139627]; tunicamycin [PMID 29453283].